Text mining of the figure suggests these Homo sapiens genes: CHUK, MAP3K14, RBPJ, IKBKB, RELB, RELA

Caption: Roles of IKKκ in NF-αB canonical and non-canonical pathways. IKKa preferentially forms heterodimer with IKKβ, but occasionally forms homodimer with IKKa itself. Knockdown of KKa affects both canonical and non-canonical pathways. In the canonical pathway it stimulates CBF-1, leading to inhibition of tumor growth. Through the non-canonical pathway, knockdown of KKa prevents the MAP3K14-mediated phosphorylation of p100, thereby inhibiting the processing of p100 to p52.
Paper: Blocking IKKα Expression Inhibits Prostate Cancer Invasiveness. Rubi Mahato, et al. Pharm Res. ;28(6):1357-1369. PMC4406877, F1
Pathway figure: Roles of IKKK in NFAB canonical and non-canonical pathways
